Protein: MAZ (MYC associated zinc finger protein)
Organism: Homo sapiens
Source: PhosphoSitePlus regulatory sites
Protein type: C2H2-type zinc finger protein; RNA-binding; Transcription factor
UniProt: P56270

Modified sites with a known effect (3):
- T72 phosphorylation: AAPAPPPtPQAPAAE | function: activity, induced | process: transcription, induced | PMID 11809795
- T385 phosphorylation: KDRLRAHtVRHEEKV | process: transcription, induced | other binding: DNA (disrupted) | note: p53 expression | PMID 26902421
- S460 phosphorylation: PTAVGSLsGAEGVPV | process: transcription, induced | protein binding: Myc (effect not reported) | note: regulates DNA binding of MAZ to c-myc promoter element | PMID 10448092
